A biochemical reaction

Equation:
Liquiritigenin + 2-Oxoglutarate + Oxygen <=> 7,4'-Dihydroxyflavone + Succinate + CO2 + H2O

Compounds:
* H2O (C00001, H2O)
* Oxygen (C00007, O2)
* CO2 (C00011, CO2)
* 2-Oxoglutarate (C00026, C5H6O5)
* Succinate (C00042, C4H6O4)
* Liquiritigenin (C09762, C15H12O4)
* 7,4'-Dihydroxyflavone (C12123, C15H10O4)

Substrate-product pairs:
* Liquiritigenin / 7,4'-Dihydroxyflavone (RC00717)

Pathways:
* Flavonoid biosynthesis (map00941)
* Isoflavonoid biosynthesis (map00943)

The reaction described above: flavanone,2-oxoglutarate:oxygen oxidoreductase (dehydrating)
KEGG reaction R07712

Enzymes:
* flavone synthase I (EC 1.14.20.5)

Orthologs:
* flavone synthase I (FNSI, K13077)
